MNXR111348: R07755

Reaction: (-)-Maackiain-3-O-glucosyl-6''-O-malonate (MNXM5350) = Trifolirhizin (MNXM733493)
Not balanced or not checked.
Compounds:
- (-)-Maackiain-3-O-glucosyl-6''-O-malonate (MNXM5350; chebi:80396), C25H24O13, charge 0, SMILES O=C(O)CC(=O)OC[C@H]1O[C@@H](OC2=CC=C3C(=C2)OC[C@H]2C4=C(C=C5OCOC5=C4)O[C@@H]32)[C@H](O)[C@@H](O)[C@@H]1O
- Trifolirhizin (MNXM733493; chebi:9714), C22H22O10, charge 0, SMILES OC[C@H]1O[C@@H](OC2=CC3=C(C=C2)[C@@H]2OC4=CC5=C(C=C4[C@@H]2CO3)OCO5)[C@H](O)[C@@H](O)[C@@H]1O

The same reaction in each source database:
- KEGG R07755: (-)-Maackiain-3-O-glucosyl-6''-O-malonate <=> Trifolirhizin
- ModelSEED rxn07569 (R07755): (-)-Maackiain-3-O-glucosyl-6''-O-malonate = Trifolirhizin
